Organism: Arabidopsis thaliana
Source: Gene Ontology annotations (TAIR)

Targets (1):
- MAPKKK9 (O81472), mitogen-activated protein kinase kinase kinase 9: target of protein kinase activity, direct assay, PMID 22643122

Protein: MPK4
Regulator gene: AT4G01370, MAP kinase 4
